VEP1, 3-oxo-Delta(4,5)-steroid 5-beta-reductase (Arabidopsis thaliana)

Lipid-related gene in the LIPID MAPS Proteome Database (LMP009722). Gene ID 828523. UniProt Q9STX2.

Synonyms: AWI31; T22A6.50; T22A6_50; VEIN PATTERNING 1; VEP1
Alternate names: 3-oxo-Delta(4,5)-steroid 5-beta-reductase
EC Number: 1.3.1.3
Summary: encodes a novel protein containing mammalian death domain involved in programmed cell death. Gene is expressed in vascular system and mutants carrying dominant mutation in the gene have defective vascular patterning. Gene expression is induced specifically by wounding.
Biophysicochemical Properties: Kinetic parameters: KM=268 uM for progesterone {ECO:0000269 PubMed:19166903, ECO:0000269 PubMed:22357344}; KM=755 uM for cortisol {ECO:0000269 PubMed:19166903, ECO:0000269 PubMed:22357344}; KM=1423 uM for 4-androstene-3,17-dione {ECO:0000269 PubMed:19166903, ECO:0000269 PubMed:22357344}; KM=764 uM for cortexone {ECO:0000269 PubMed:19166903, ECO:0000269 PubMed:22357344}; KM=5 uM for NADPH {ECO:0000269 PubMed:19166903, ECO:0000269 PubMed:22357344}; KM=116 uM for 2-cyclohexen-1-one {ECO:0000269 PubMed:19166903, ECO:0000269 PubMed:22357344}; Note=kcat is 10.11 min(-1) with progesterone as substrate. kcat is 66.85 min(-1) with 2-cyclohexen-1-one as substrate.; pH dependence: Optimum pH is 8.0. {ECO:0000269 PubMed:19166903, ECO:0000269 PubMed:22357344}; Temperature dependence: Optimum temperature is 45 degrees Celsius. {ECO:0000269 PubMed:19166903, ECO:0000269 PubMed:22357344};
Catalytic Activity: 17,21-dihydroxy-5-beta-pregnane-3,11,20-trione + NADP(+) = cortisone.
Catalytic Activity: 5-beta-cholestan-3-one + NADP(+) = cholest-4- en-3-one + NADPH.
Function: Involved in vascular strand development. Catalyzes the stereospecific conversion of progesterone to 5-beta-pregnane-3,20- dione. Can use progesterone, testosterone, 21-acetyl cortexone, 2- cyclohexenone, but-1-en-3-one, ethyl acrylate, ethylmethacrylate, cortisone and canarigenone as substrates, lower activity with 3- methyl-2-cyclohexenone and 3,5,5-trimethyl-2-cyclohexenone as substrate, and no activity with canarigenin, canarigenin digitoxoside and pregnenolone. May be involved in the formation of 5-beta phytoecdysteroids. {ECO:0000269 PubMed:11917087, ECO:0000269 PubMed:19166903}.
Induction: Up-regulated by wounding. Not induced by drought, high salt, low temperature or herbicide treatment. {ECO:0000269 PubMed:11917087, ECO:0000269 PubMed:9085278}.
Similarity: Belongs to the short-chain dehydrogenases/reductases (SDR) family. Highly divergent. {ECO:0000305}.
Subunit: Homodimer. {ECO:0000269 PubMed:19166903}.
Tissue Specificity: Expressed in roots, stems, leaves, flowers, seeds and siliques. Expressed in the vascular bundles. {ECO:0000269 PubMed:11917087, ECO:0000269 PubMed:19166903}.
GO function: delta4-3-oxosteroid 5beta-reductase activity (IEA); enone reductase activity (IDA)
GO process: response to wounding (IEP); steroid metabolic process (IDA); xylem and phloem pattern formation (IMP)
GO component: cytosol (IDA)
Domains: NAD(P)-binding domain